Regulon: Rv3736 regulon
Organism: Mycobacterium tuberculosis H37Rv
Source: Abasy Atlas
Regulator gene: AraC/XylS family transcriptional regulator

Activated targets (1):
- Rv3736, AraC/XylS family transcriptional regulator: weak evidence

Repressed targets (2):
- Rv3856c, hypothetical protein: weak evidence
- Rv1869c, reductase: weak evidence

Targets with no stated sign (68):
- sseC2, hypothetical protein: weak evidence
- Rv0406c, beta lactamase-like protein: weak evidence
- plcD: weak evidence
- Rv2323c, hypothetical protein: weak evidence
- Rv2161c, hypothetical protein: weak evidence
- nucS, endonuclease NucS: weak evidence
- Rv3897c, hypothetical protein: weak evidence
- Rv0457c, peptidase: weak evidence
- Rv3143, response regulator: weak evidence
- Rv1756c: weak evidence
- Rv0958, magnesium chelatase: weak evidence
- eccCb1, ESX-1 secretion system protein EccCb: weak evidence
- lppX, lipoprotein LppX: weak evidence
- Rv0616c: weak evidence
- Rv3737, transmembrane protein: weak evidence
- bglS, beta-glucosidase BglS: weak evidence
- echA18.1, enoyl-CoA hydratase: weak evidence
- vapB40, antitoxin VapB40: weak evidence
- espL, ESX-1 secretion-associated protein EspL: weak evidence
- Rv2324, AsnC family transcriptional regulator: weak evidence
- frdB, fumarate reductase iron-sulfur subunit: weak evidence
- frdD, fumarate reductase membrane anchor subunit: weak evidence
- virS, HTH-type transcriptional regulator VirS: weak evidence
- PE23, PE family protein PE23: weak evidence
- narU, nitrite extrusion protein NarU: weak evidence
- Rv1488, hypothetical protein: weak evidence
- glmM, phosphoglucosamine mutase: weak evidence
- Rv3890c, ESAT-6 like protein EsxC: weak evidence
- panC, pantothenate synthetase: weak evidence
- Rv0999, hypothetical protein: weak evidence
- Rv0148, short-chain type dehydrogenase/reductase: weak evidence
- Rv3742c, oxidoreductase: weak evidence
- Rv2117, hypothetical protein: weak evidence
- mce1D, Mce family protein Mce1D: weak evidence
- mymA, FAD-containing monooxygenase MymA: weak evidence
- Rv2336, hypothetical protein: weak evidence
- Rv0228, acyltransferase: weak evidence
- Rv3661, hypothetical protein: weak evidence
- leuA, 2-isopropylmalate synthase: weak evidence
- fas, fatty acid synthase: weak evidence
- Rv1178, aminotransferase: weak evidence
- sseC1, hypothetical protein: weak evidence
- stf3, hypothetical protein: weak evidence
- moaD1, molybdenum cofactor biosynthesis protein MoaD: weak evidence
- nei2, endonuclease VIII: weak evidence
- Rv0175, Mce associated membrane protein: weak evidence
- Rv1888c: weak evidence
- ephE, epoxide hydrolase EphE: weak evidence
- gmhA, phosphoheptose isomerase: weak evidence
- vapC29, ribonuclease VapC29: weak evidence
- ruvC, crossover junction endodeoxyribonuclease RuvC: weak evidence
- gltB, glutamate synthase large subunit: weak evidence
- PPE35, PPE family protein PPE35: weak evidence
- yrbE1A, membrane protein: weak evidence
- Rv3660c, hypothetical protein: weak evidence
- Rv2531c, amino acid decarboxylase: weak evidence
- Rv1883c, hypothetical protein: weak evidence
- glf, UDP-galactopyranose mutase: weak evidence
- vapC27, ribonuclease VapC27: weak evidence
- PE31, PE family protein PE31: weak evidence
- PE3, PE family protein PE3: weak evidence
- coaD, phosphopantetheine adenylyltransferase: weak evidence
- PE35, PE family protein PE35: weak evidence
- erp, cell surface protein: weak evidence
- ppe3, PPE family protein PPE3: weak evidence
- rpfC, resuscitation-promoting factor RpfC: weak evidence
- Rv3528c, hypothetical protein: weak evidence
- Rv1888A, pseudo: weak evidence
